Organism: Homo sapiens
Source: UniProt tissue, tissue

Members (12):
1. ADAMTSL3, ARMC12, CLUAP1, EED, FILIP1L, HIP1, IFITM1, LRRC26, MEFV, PBOV1, SUZ12, TCF7L2

Category: Colon cancer